MNXR178597: RXNBWI-8002.c

Reaction: NADP(+) + apiferol = (2S)-naringenin + NADPH
Not balanced or not checked.
EC numbers: 1.1.1.234 (flavanone 4-reductase)

The same reaction in each source database:
- ModelSEED rxn28897 (RXNBWI-8002.c): NADPH + H+ + Naringenin = NADP + apiferol
